Organism: Pestalotiopsis fici CGMCC3.15140
Core enzymes: NR-PKS

Genes, in cluster order
- ptaA (AGO59040.1; 1746 aa, -): polyketide synthase PtaA
- ptaB (AGO59041.1; 313 aa, +): metallo-beta-lactamase-like thioesterase PtaB
- ptaC (AGO59043.1; 141 aa, -): anthrone oxygenase PtaC
- ptaD (AGO59044.1; 138 aa, +): decarboxylase PtaD
- ptaE (AGO59042.1; 596 aa, +): laccase PtaE
- ptaF (AGO59035.1; 261 aa, -): short-chain dehydrogenase/reductase PtaF
- ptaG (AGO59045.1; 144 aa, -): isomerase PtaG
- ptaH (AGO59036.1; 305 aa, -): methyltransferase PtaH
- ptaR1 (AGO59050.1; 418 aa, +): transcription factor PtaR1
- ptaR2 (AGO59037.1; 444 aa, +): transcription factor PtaR2
- ptaI (AGO59038.1; 339 aa, -): methyltransferase PtaI
- ptaJ (AGO59039.1; 444 aa, +): dioxygenase PtaJ
- ptaK (AGO59052.1; 529 aa, -): laccase PtaK
- ptaL (AGO59047.1; 372 aa, +): oxidoreductase PtaL
- ptaR3 (AGO59048.1; 515 aa, -): transcription factor PtaR3
- ptaM (AGO59046.1; 540 aa, -): FAD-dependent halogenase PtaM

References: PMID 24302702, doi:10.1002/cbic.201300626

The cluster makes pestheic acid (FunBGCs FBGC00081).